Pathway figure: ADT DEGs enriched in integrin signaling pathway-associated transcripts
Paper: Modeling Transcriptional Rewiring in Neutrophils Through the Course of Treated Juvenile Idiopathic Arthritis. Zihua Hu, et al. Sci Rep. 2018;8:7805. PMC5958082, F2
Candidate Homo sapiens genes, from OCR of the figure and alias matching: VCL, ZYX, ARSK, GAK, AN

Caption: ADT DEGs enriched in integrin signaling pathway-associated transcripts. DEGs identified when comparing ADT and HC display enrichment in integrin signaling pathway transcripts as determined by IPA analysis. Genes up-regulated in ADT are highlighted in pink, and those down-regulated in green.
